MNXR171126: reaction in the MetaNetX namespace

Reaction: trimethylamine (MNXM1094294) + glyoxylate (MNXM69) + NAD(+) (MNXM8) + H2O (WATER) = NADH (MNXM10) + H(+) (MNXM1) + glycine betaine (MNXM289) + O2 (MNXM735438)
Mass and charge balanced.

The same reaction in each source database:
- Rhea 58500: glycine betaine + NADH + O2 + H(+) = trimethylamine + glyoxylate + NAD(+) + H2O
